Hexahydro-1,3,5-Trinitro-1,3,5-Triazine (anaerobic): biotransformation pathway (enviPath, EAWAG-BBD)

Hexahydro-1,3,5-trinitro-1,3,5-triazine, commonly known as RDX (Royal Demolition eXplosive), is a reduced symmetrical triazine ring compound rendered explosively unstable by the three N-nitro substituents. RDX is a synthetic product that does not occur naturally in the environment. RDX is also known as cyclonite and hexagen. RDX is degraded both aerobically and anaerobically by microorganisms. The biodegradation of RDX in anaerobic sludge shows that at least two degradation routes are involved. In one route, RDX is reduced to give nitroso derivatives hexahydro-1-nitroso-3,5-dinitro-1,3,5-triazine (MNX) and hexahydro-1,3-dinitroso-5-nitro-1,3,5-triazine (DNX). In the second route, methylenedinitramine and bis(hydroxymethyl)nitramine are formed ([http://www.ncbi.nlm.nih.gov/pubmed/10831452|Hawari et al., 2000]). Many microorganisms such as Morganella morganii B2, Enterobacter cloacae 96-3, Providencia rettgeri, Citrobacter freundii, Stenotrophomonas maltophilia PB1, Desulfovibrio spp. are known to anerobically degrade RDX, but it is often not known which pathway they use. A Type I nitroreductase present in enteric bacteria is responsible for the nitroreduction of explosives RDX and TNT ([http://www.ncbi.nlm.nih.gov/pubmed/10749541|Kitts et al., 2000]). Nitrate ester reductases that degrade explosives are related in sequence and structure to Old Yellow Enzyme ([http://www.ncbi.nlm.nih.gov/pubmed/11573344|Williams et al., 2001]).